Organism: Homo sapiens

Regulation collected from pathway and interaction resources:
- AURKB (Aurora kinase B) acts on [this gene product] [Kinexus; PMID 14722118]
- CREB1 (Cyclic AMP-responsive element-binding protein 1) activates [this gene product] [SPIKE; PMID 20864035]
- Signalling regulators without a cited paper, each acts on [this gene product]: HIPK3 [PhosphoPoint]; MAPK1 [iPTMnet]
- CTNNB1 (Catenin beta-1) induces transcription of [this gene product] [TFactS; PMID 12782598]
- E2F4 (Transcription factor E2F4) regulates transcription of [this gene product] [HTRIdb, PAZAR, ReMap, DoRothEA confidence B; PMID 17531812]
- FOXP3 (Forkhead box protein P3) regulates transcription of [this gene product] [HTRIdb; PMID 20554955]
- MYC (Myc proto-oncogene protein) induces transcription of [this gene product] [TFactS; PMID 11085504]
- Phosphorylation at Thr232 by AURKB [KEA; PMID 14722118]

Intercellular roles and location: intracellular

Target: CRYBG1
Identifier: Q9Y4K1
Protein name: Beta/gamma crystallin domain-containing protein 1